Pathway figure: ARHGAP10 inhibits the epithelial–mesenchymal transition of non-small cell lung cancer by inactivating PI3K/Akt/GSK3B signaling pathway
Paper: ARHGAP10 inhibits the epithelial–mesenchymal transition of non-small cell lung cancer by inactivating PI3K/Akt/GSK3β signaling pathway. Lan-Lan Lin, et al. Cancer Cell Int. 2021;21:320. PMC8236192, F6
Candidate Homo sapiens genes, from OCR of the figure and alias matching: ARHGAP10, ARHGAP21, CTNNB1, AKT1, AKT2, AKT3, PIK3CA, PIK3CB, PIK3CD, PIK3CG, PIK3R3, PIK3R4, PIK3R5, PIK3R6, PIK3R1, PIK3R2, ITK, SLC22A3

Caption: A diagrammatic sketch for the regulatory mechanism of ARHGAP10 in modulating EMT process in NSCLC. Overexpression of ARHGAP10 inhibits PI3K/Akt/GSK3β pathway, resulting in morphological alternation and downregulated EMT biomarkers in NSCLC cells
